Curated lipid reactions of one Homo sapiens enzyme (SwissLipids):

1. UDP-alpha-D-galactose + Lactosyl ceramide (d18:1(4E)) => UDP + Ganglioside Gb3 (d18:1) + H+ (RHEA:11925)
2. beta-D-Gal-(11')-Cer + UDP-alpha-D-galactose => alpha-D-Gal-(1->4)-beta-D-Gal-(11')-Cer + H(+) + UDP (RHEA:60045)

This is A4GALT (Lactosylceramide 4-alpha-galactosyltransferase, Q9NPC4), Homo sapiens.